A KEGG ortholog group

## Functional classification
* KEGG Orthology (KO) > Brite Hierarchies > Protein families: genetic information processing > Transcription factors
* Transcription factors > Eukaryotic type > Zinc finger > Cys6 metabolic regulators in fungi

Name of this ortholog: zinc cluster transcription factor CZF1
KEGG ortholog K21633
Symbol: CZF1

## References
* Zordan RE et al. Interlocking transcriptional feedback loops control white-opaque switching in Candida albicans. PLoS Biol 5:e256 (2007) doi:10.1371/journal.pbio.0050256
* Petrovska I and Kumamoto CA. Functional importance of the DNA binding activity of Candida albicans Czf1p. PLoS One 7:e39624 (2012) doi:10.1371/journal.pone.0039624
